Reaction: 3-Dehydro-scyllo-inosose + H2O <=> 5-Dehydro-L-gluconate
KEGG reaction R11771

[Equation]
3-Dehydro-scyllo-inosose + H2O <=> 5-Dehydro-L-gluconate

[Compounds]
* H2O (C00001, H2O)
* 3-Dehydro-scyllo-inosose (C21643, C6H8O6)
* 5-Dehydro-L-gluconate (C21644, C6H10O7)

[Pathways]
* Inositol phosphate metabolism (map00562)
* Metabolic pathways (map01100)

[Enzymes]
* (EC 3.7.1.-)

[Orthologs]
* 3-dehydro-scyllo-inosose hydrolase (iolN, K22232)

[Comment]
* 3-dehydro-scyllo-inosose hydrolase
